Reaction: 2 Phosphatidylglycerol ditetradec-7-enoyl = cardiolipin tetratetradec-7-enoyl + glycerol
Not balanced or not checked.
Compounds:
- Phosphatidylglycerol ditetradec-7-enoyl (MNXM145918; seedM:cpd15537)
- cardiolipin tetratetradec-7-enoyl (MNXM148126; seedM:cpd15427)
- glycerol (MNXM89612; chebi:17754), C3H8O3, charge 0, SMILES OCC(O)CO

The same reaction in each source database:
- ModelSEED: 2 Phosphatidylglycerol ditetradec-7-enoyl = Glycerol + cardiolipin tetratetradec-7-enoyl

Names: cardiolipin synthase (periplasmic, n-C14:1); CLPNS141pp; cardiolipin synthase (n-C14:1)

Source identifiers: ModelSEED rxn08228
MetaNetX MNXR135752
